Reaction: H+ + NADPH + O2 + Myristic acid <-> H2O + NADP+ + Hydroxylated tetradecanoate (SABIO-RK)
MetaNetX Reaction: MNXR130173

Bacillus licheniformis: unspecific monooxygenase (EC 1.14.14.1), cypE (Q65GU6). Source: Cloning, expression and characterisation of CYP102A7, a self-sufficient P450 monooxygenase from Bacillus licheniformis (PMID 18483737).
  - NADPH + O2 + Myristic acid + H+ => Hydroxylated tetradecanoate + H2O + NADP+; rate law Michaelis-Menten; recombinant; pH 7.5; Km(Myristic acid) 5.09e-05 ± 1.6e-06 M, kcat 59.82 ± 11.48 s^-1, concentration(unknown compound) 5e-08 to 1.5e-06 M, concentration(Myristic acid) 0 to 0.0003 M, Kd(Myristic acid) 1.67e-05 ± 5.5e-06 M, concentration(NADPH) 0.00015 M
Bacillus subtilis: unspecific monooxygenase (EC 1.14.14.1), cypB (O08336). Source: Expression, purification, and characterization of Bacillus subtilis cytochromes P450 CYP102A2 and CYP102A3: flavocytochrome homologues of P450 BM3 from Bacillus megaterium (PMID 15122913).
  - H+ + O2 + NADPH + Myristic acid => NADP+ + Hydroxylated tetradecanoate + H2O; rate law Michaelis-Menten; recombinant; pH 7.4, 30 °C; concentration(unknown compound) 1e-08 to 1e-07 M, Kd(Myristic acid) 0.000106 ± 7.5e-06 M, Km(Myristic acid) 0.000542 ± 0.000107 M, concentration(Myristic acid) 0 to 0.001 M, concentration(NADPH) 0.0002 M, kcat 9.267 ± 1.833 s^-1
Bacillus subtilis: unspecific monooxygenase (EC 1.14.14.1), cypD (O08394). Source: Expression, purification, and characterization of Bacillus subtilis cytochromes P450 CYP102A2 and CYP102A3: flavocytochrome homologues of P450 BM3 from Bacillus megaterium (PMID 15122913).
  - Myristic acid + H+ + NADPH + O2 => H2O + NADP+ + Hydroxylated tetradecanoate; rate law Michaelis-Menten; recombinant; pH 7.4, 30 °C; kcat 0.6833 ± 0.1367 s^-1, concentration(NADPH) 0.0002 M, concentration(unknown compound) 1e-08 to 1e-07 M, concentration(Myristic acid) 0 to 0.001 M, Kd(Myristic acid) 0.001065 ± 0.0002 M, Km(Myristic acid) 0.00064 ± 8e-05 M